Charged-fMET-tRNAs (cpd26710) in ModelSEED biochemistry

formula C8H12N2O3R2S, charge 0; SMILES *C(=O)[C@H](*)NC(=O)[C@H](CCSC)NC=O

Synonyms: Protein-with-N-terminal-formylmethionine; a protein with an N-terminal N-formylmethionine

MetaCyc Charged-fMET-tRNAs, Protein-with-N-terminal-formylmethionine

Consumed in:
- H2O + Charged-fMET-tRNAs <=> Formate + L-Methionylaminoacyl-tRNAs (rxn18160, EC 3.5.1.27)
- H2O + Charged-fMET-tRNAs <=> N-Formyl-L-methionine + N-Terminal amino acid (rxn41202, EC 3.4.19.7)